Polo-like kinase signaling events in the cell cycle

Organism: Homo sapiens
Source: NCI-Nature Pathway Interaction Database plk_pathway

Steps (the source gives no order):

(1)
Inputs: PLK4
Location: centrosome

(2)
Inputs: PLK2 {active}
Location: centrosome

(3)
Inputs: PLK1

(4)
Inputs: PLK3

Genes (4): PLK1, PLK2, PLK3, PLK4